Koduru2022 - Lactobacillus salivarius ATCC 11741 (BioModels MODEL2210190008): Not in pathways
Organism: Ligilactobacillus salivarius DSM 20555 = ATCC 11741
47 reactions and 53 genes.

reaction | equation | compartment | EC | gene rule | PMID
2-methylbutanol dehydrogenase | 2-Methylbutanal + H+ + NADH <-> 2-methylbutanol + NAD+ | cytoplasm | 1.1.1.1 | COBRAProtein2 [HMPREF0545_RS07000] or COBRAProtein2 [HMPREF0545_RS07000] | -
aryl-alcohol dehydrogenase | H+ + NADH + Phenylacetaldehyde <-> NAD+ + Phenylethyl alcohol | cytoplasm | 1.1.1.90 | COBRAProtein10 [HMPREF0545_RS01130] | -
Acetoacetate carboxy-lyase (acetone-forming) | Acetoacetate -> Acetone + CO2 | cytoplasm | 4.1.1.4 | COBRAProtein11 [HMPREF0545_RS06665] | -
ADP-ribose diphosphatase | ADPribose + H2O -> AMP + 2 H+ + alpha-D-Ribose 5-phosphate | cytoplasm | 3.6.1.13 | COBRAProtein40 [HMPREF0545_RS04375] or COBRAProtein41 [HMPREF0545_RS04675] | -
pseudouridylate synthase | alpha-D-Ribose 5-phosphate + Uracil -> H2O + Pseudouridine 5'-phosphate | cytoplasm | 4.2.1.70 | COBRAProtein406 [HMPREF0545_RS02620] or COBRAProtein407 [HMPREF0545_RS03280] or COBRAProtein413 [HMPREF0545_RS09370] or COBRAProtein408 [HMPREF0545_RS04200] or COBRAProtein411 [HMPREF0545_RS08280] or COBRAProtein412 [HMPREF0545_RS08545] or COBRAProtein409 [HMPREF0545_RS04755] or COBRAProtein410 [HMPREF0545_RS08160] | -
alcohol dehydrogenase (glycerol) | D-Glyceraldehyde + H+ + NADH <-> Glycerol + NAD+ | cytoplasm | 1.1.1.1 | COBRAProtein2 [HMPREF0545_RS07000] | -
aldehyde dehydrogenase (D-glyceraldehyde, NAD) | D-Glyceraldehyde + H2O + NAD+ -> (R)-Glycerate + 2 H+ + NADH | cytoplasm | 1.2.1.3 | COBRAProtein59 [HMPREF0545_RS09390] | -
glycerate kinase | ATP + (R)-Glycerate -> 3-Phospho-D-glycerate + ADP + H+ | cytoplasm | 2.7.1.31 | COBRAProtein252 [HMPREF0545_RS07090] | -
Asparaginyl-tRNA hydrolase | L-Asparaginyl-tRNA(Asn) + H2O -> L-Asparagine + 2 H+ + tRNA(Asp) | cytoplasm | 3.1.1.29 | COBRAProtein73 [HMPREF0545_RS08650] | -
ferrocytochrome-c:hydrogen-peroxide oxidoreductase | 2 Ferrocytochrome c + Hydrogen peroxide <-> 2 Ferricytochrome c + 2 H2O | cytoplasm | 1.11.1.5 | COBRAProtein100 [HMPREF0545_RS07195] | -
4-(cytidine 5'-diphospho)-2-C-methyl-D-erythritol kinase | 4-(cytidine 5'-diphospho)-2-C-methyl-D-erythritol + ATP -> 2-phospho-4-(cytidine 5'-diphospho)-2-C-methyl-D-erythritol + ADP + H+ | cytoplasm | 2.7.1.148 | COBRAProtein101 [HMPREF0545_RS02210] | -
D-Alanine:poly(ribitol phosphate) ligase (AMP-forming) | D-Alanine + ATP + poly(ribitol phosphate) <-> O-D-alanyl-poly(ribitol phosphate) + AMP + Diphosphate | cytoplasm | 6.1.1.13 | (COBRAProtein140 [HMPREF0545_RS04550] or COBRAProtein144 [lp1406]) and COBRAProtein140 [HMPREF0545_RS04550] | -
exopolyphosphatase | H2O + Polyphosphate -> 2 H+ + Phosphate | cytoplasm | 3.6.1.11 | COBRAProtein173 [HMPREF0545_RS02285] | -
carbonate dehydratase (HCO3 equilibration reaction) | CO2 + H2O <-> H+ + Bicarbonate | cytoplasm | 4.2.1.1 | - | -
isochorismatase | H2O + Isochorismate -> 2,3-Dihydro-2,3-dihydroxybenzoate + Pyruvate | cytoplasm | 3.3.2.1 | COBRAProtein277 [HMPREF0545_RS08015] | -
myo-inositol 1-phosphatase | H2O + 1D-myo-Inositol 1-phosphate -> myo-Inositol + Phosphate | cytoplasm | 3.1.3.25 | COBRAProtein316 [HMPREF0545_RS03675] | -
MoaD:cysteine sulfur transferase | MPT synthase small subunit MoaD + ATP + L-Cysteine + H2O -> MPT synthase sulfurylated small subunit (MoaD-SH) + AMP + Diphosphate + L-Serine | cytoplasm | - | (COBRAProtein325 [HMPREF0545_RS05400] and COBRAProtein326 [HMPREF0545_RS05405]) or (COBRAProtein324 [HMPREF0545_RS04395] and COBRAProtein323 [HMPREF0545_RS04390]) | -
NADH oxidase (H2O2 forming) | H+ + NADH + O2 -> Hydrogen peroxide + NAD+ | cytoplasm | 1.6.3.3 | COBRAProtein338 [HMPREF0545_RS07415] or COBRAProtein337 [HMPREF0545_RS06675] | -
NADH oxidase (H2O forming) | 2 H+ + 2 NADH + O2 -> 2 H2O + 2 NAD+ | cytoplasm | 1.6.3.3 | COBRAProtein338 [HMPREF0545_RS07415] or COBRAProtein337 [HMPREF0545_RS06675] | -
2-nitropropane dioxygenase | 2 2-Nitropropane + O2 -> 2 Acetone + 2 H+ + 2 Nitrite | cytoplasm | 1.13.11.32 | COBRAProtein339 [HMPREF0545_RS01505] | -
NADH peroxidase | Hydrogen peroxide + H+ + NADH -> 2 H2O + NAD+ | cytoplasm | 1.11.1.1 | COBRAProtein337 [HMPREF0545_RS06675] or COBRAProtein337 [HMPREF0545_RS06675] | -
phosphoglycolate phosphatase | 2-Phosphoglycolate + H2O -> Glycolate + Phosphate | cytoplasm | 3.1.3.18 | COBRAProtein365 [HMPREF0545_RS08055] or COBRAProtein364 [HMPREF0545_RS04190] | -
inorganic diphosphatase | H2O + Diphosphate -> H+ + 2 Phosphate | cytoplasm | 3.6.1.1 | COBRAProtein391 [HMPREF0545_RS04240] | -
thioredoxin reductase (NADPH) | H+ + NADPH + Oxidized thioredoxin -> NADP+ + Reduced thioredoxin | cytoplasm | 1.8.1.9 | COBRAProtein463 [HMPREF0545_RS09565] or COBRAProtein462 [HMPREF0545_RS06960] | -
UDP glucose NAD 6 oxidoreductase | H2O + 2 NAD+ + UDPglucose <-> 3 H+ + 2 NADH + UDP-D-glucuronate | cytoplasm | 1.1.1.22 | COBRAProtein494 [HMPREF0545_RS04935] or COBRAProtein495 [HMPREF0545_RS07775] | -
ATP D ribose 5 phosphate 1 phosphotransferase | ATP + alpha-D-Ribose 1-phosphate <-> ADP + H+ + D-Ribose 1,5-bisphosphate | cytoplasm | 2.7.4.23 | COBRAProtein166 [HMPREF0545_RS03350] | -
galactarate hydro lyase 5 dehydro 4 deoxy D glucarate forming | D-Galactarate -> 5-Dehydro-4-deoxy-D-glucarate + H2O | cytoplasm | 4.2.1.42 | COBRAProtein455 [HMPREF0545_RS07700] | -
3 Phospho D glyceroyl phosphate phosphohydrolase | 3-Phospho-D-glyceroyl phosphate + H2O -> 3-Phospho-D-glycerate + H+ + Phosphate | cytoplasm | 3.6.1.7 | COBRAProtein32 [HMPREF0545_RS03040] | -
3R 3 hydroxymyristoyl acyl carrier protein UDP 3 O 3R 3 hydroxymyristoyl alpha D glucosamine N acetyltransferase | (R)-3-Hydroxytetradecanoyl-[acyl-carrier protein] + UDP-3-O-(3-hydroxytetradecanoyl)-D-glucosamine -> Acyl carrier protein + H+ + UDP-2,3-bis(3-hydroxytetradecanoyl)glucosamine | cytoplasm | 2.3.1.191 | COBRAProtein511 [HMPREF0545_RS09265] | -
cobyrinate L glutamine amido ligase ADP forming | 2 ATP + Cobyrinate + 2 L-Glutamine + 2 H2O <-> 2 ADP + Cob(II)yrinate a,c diamide + 2 L-Glutamate + 2 H+ + 2 Phosphate | cytoplasm | 6.3.5.11 | COBRAProtein514 [HMPREF0545_RS08845] | -
Acyl CoA hydrolase | c11mdd2coa + H2O <-> c11mdd2ena + CoA | cytoplasm | - | COBRAProtein515 [HMPREF0545_RS06965] | -
R08557 | Choline + NAD+ <-> Betaine aldehyde + H+ + NADH | cytoplasm | 1.1.99.1 | COBRAProtein12 [HMPREF0545_RS01500] or COBRAProtein10 [HMPREF0545_RS01130] or COBRAProtein12 [HMPREF0545_RS01500] | -
Acetamide amidohydrolase | Acetamide + H2O -> Acetate + Ammonium | cytoplasm | 3.5.1.4 | COBRAProtein519 [HMPREF0545_RS01415] | -
hydroxypyruvate carboxy lyase glycolaldehyde forming | H+ + Hydroxypyruvate <-> CO2 + Glycolaldehyde | cytoplasm | 4.1.1.40 | COBRAProtein8 [HMPREF0545_RS06630] | -
ferroxidase | 4 Fe2+ + 4 H+ + O2 -> 4 Iron (Fe3+) + 2 H2O | cytoplasm | 1.16.3.1 | COBRAProtein533 [HMPREF0545_RS00945] | -
2',3'-Cyclic UMP 3'-nucleotidohydrolase | 2',3'-Cyclic UMP + H2O <-> 3 UMP + H+ | cytoplasm | 3.1.4.16 | COBRAProtein534 [HMPREF0545_RS05690] | -
2',3'-Cyclic CMP 3'-nucleotidohydrolase | 2',3'-Cyclic CMP + H2O <-> 3 CMP + H+ | cytoplasm | 3.1.4.16 | COBRAProtein534 [HMPREF0545_RS05690] | -
2',3'-Cyclic AMP 3'-nucleotidohydrolase | 2',3'-Cyclic AMP + H2O <-> 3 AMP + H+ | cytoplasm | 3.1.4.16 | COBRAProtein534 [HMPREF0545_RS05690] | -
2',3'-Cyclic GMP 3'-nucleotidohydrolase | 2',3'-Cyclic GMP + H2O <-> Guanosine 3 phosphate + H+ | cytoplasm | 3.1.4.16 | COBRAProtein534 [HMPREF0545_RS05690] | -
UDP-glucuronate 4-epimerase | UDPgalacturonate -> UDP-D-glucuronate | cytoplasm | 5.1.3.6 | COBRAProtein545 [HMPREF0545_RS04940] | -
Ferredoxin reductase (NADPH) | 2 Oxidized ferredoxin + NADPH <-> 2 Reduced ferredoxin + H+ + NADP+ | cytoplasm | 1.8.1.2 | COBRAProtein463 [HMPREF0545_RS09565] | -
acetyl-CoA:phosphinothricin N-acetyltransferase | Acetyl-CoA + Glufosinate <-> CoA + N-acetylphosphinothricin | cytoplasm | 2.3.1.183 | COBRAProtein550 [HMPREF0545_RS03585] | -
cysteine desulfurase | L-Cysteine + [2Fe-1S] desulfurated iron-sulfur cluster -> L-Alanine + [2Fe-2S] iron-sulfur cluster | cytoplasm | 2.8.1.7 | COBRAProtein326 [HMPREF0545_RS05405] or COBRAProtein323 [HMPREF0545_RS04390] or COBRAProtein557 [HMPREF0545_RS01650] | -
hydrolysis of Leucylleucine in the small intestine for cellular uptake | H2O + Leucylleucine <-> 2 L-Leucine | cytoplasm | 3.4.11.1 | COBRAProtein566 [HMPREF0545_RS06225] | -
lactaldehyde dehydrogenase | H2O + L-Lactaldehyde + NAD+ <-> 2 H+ + L-Lactate + NADH | cytoplasm | 1.2.1.21 | - | -
O3 acetyl L serine thiosulfate 2 amino 2 carboxyethyltransferase reducing L cysteine forming | O-Acetyl-L-serine + Selenide -> Acetate + Selenocysteine | cytoplasm | - | COBRAProtein497 [HMPREF0545_RS07025] | -
cysteine desulfurase / selenocysteine lyase | Pyridoxine 5'-phosphate + Selenocysteine -> L-Alanine + H+ + Pyridoxal 5'-phosphate + Selenide | cytoplasm | 4.4.1.16 | COBRAProtein557 [HMPREF0545_RS01650] | -

Genes: COBRAProtein2, COBRAProtein10, COBRAProtein11, COBRAProtein40, COBRAProtein41, COBRAProtein59, COBRAProtein73, COBRAProtein100, COBRAProtein101, COBRAProtein140, COBRAProtein144, COBRAProtein173, COBRAProtein252, COBRAProtein277, COBRAProtein316, COBRAProtein325, COBRAProtein326, COBRAProtein324, COBRAProtein323, COBRAProtein338, COBRAProtein337, COBRAProtein339, COBRAProtein365, COBRAProtein364, COBRAProtein391, COBRAProtein406, COBRAProtein407, COBRAProtein413, COBRAProtein408, COBRAProtein411, COBRAProtein412, COBRAProtein409, COBRAProtein410, COBRAProtein463, COBRAProtein462, COBRAProtein494, COBRAProtein495, COBRAProtein166, COBRAProtein497, COBRAProtein455, COBRAProtein32, COBRAProtein511, COBRAProtein514, COBRAProtein515, COBRAProtein12, COBRAProtein519, COBRAProtein8, COBRAProtein533, COBRAProtein534, COBRAProtein545, COBRAProtein550, COBRAProtein557, COBRAProtein566